A compound

[Properties]
* Formula: C13H10
* Exact mass: 166.0783
* Mol weight: 166.22

This compound is 1-Phenyl-5-heptene-1,3-diyne.
KEGG compound C08457
Also called: Benzene, 5-heptene-1,3-diynyl-

[Cross-references]
* CAS: 13678-98-3
* PubChem: 10650
* ChEBI: 668
* KNApSAcK: C00001291
* J-GLOBAL: J1.575.202E
